Pathway figure: Impact of inhaled and intranasal corticosteroids on glucose metabolism and diabetes mellitus: A mini review
Paper: Impact of inhaled and intranasal corticosteroids on glucose metabolism and diabetes mellitus: A mini review. Kay Choong See. World J Diabetes. 2023 Aug 15;14(8):1202-1211. PMC10473946, F1
Possible Homo sapiens genes, matched automatically to the figure's text: GC, IRS1, ANGPTL4

Caption: Molecular signaling pathway of glucocorticoid-induced hyperglycaemia. GC: Glucocorticoid; G6Pase: Glucose-6-phosphatase, encoded by G6PC1; HSD1: Hydroxysteroid dehydrogenase type 1; IRS: Insulin receptor substrate; NEFA: Non-esterified fatty acid; PEPCK: Phosphoenolpyruvate carboxykinase, encoded by PCK1; PI3K: Phosphatidylinositol 3-kinase; PKB-AKT: Protein kinase B; PPAR: Peroxisome proliferator-activated receptor. Open-source clipart images from freesvg.org and scidraw.io.
